# MsmR1 regulon

Organism: Bifidobacterium dentium Bd1
Source: RegPrecise 3
Regulator type: Transcription factor
Size: 5 genes in 1 operons
Method: comparative genomics reconstruction; positions are relative to the first gene's start codon

Regulated operons:
Operon agaL1-msmE1-msmF1-msmG1-msmR1
  Sites: ACGTGAAAACGTTATCGAAG at -155 (score 5.2); GCTTGATAACGTTATCGGGT at -55 (score 5.4)
  agaL1 (BDP_0487): Alpha-galactosidase 1 (EC:3.2.1.22)
  msmE1 (BDP_0488): Multiple sugar ABC transporter, substrate-binding protein
  msmF1 (BDP_0489): Multiple sugar ABC transporter, membrane-spanning permease 1
  msmG1 (BDP_0491): Multiple sugar ABC transporter, membrane-spanning permease 2
  msmR1 (BDP_0492): Transcriptional regulator of alpha-galactoside utilization, LacI family

Biological process: Alpha-galactosides utilization
Effector: Alpha-galactosides
Regulator family: LacI
Regulator locus tag: BDP_0492
Regulog: MsmR1 - Bifidobacteriaceae
